RHEA:53508: (13S,14S)-epoxy-(4Z,7Z,9E,11E,16Z,19Z)-docosahexaenoate + glutathione = (13R)-S-glutathionyl-(14S)-hydroxy-(4Z,7Z,9E,11E,16Z,19Z)-docosahexaenoate

Left side:
- (13S,14S)-epoxy-(4Z,7Z,9E,11E,16Z,19Z)-docosahexaenoate: CHEBI:131958; formula C22H29O3, charge -1; SMILES CC/C=C\C/C=C\C[C@@H]1O[C@H]1/C=C/C=C/C=C\C/C=C\CCC(=O)[O-]
- glutathione [glutathionate(1−)]: CHEBI:57925; formula C10H16N3O6S, charge -1; SMILES [NH3+][C@@H](CCC(=O)N[C@@H](CS)C(=O)NCC(=O)[O-])C(=O)[O-]
Right side:
- (13R)-S-glutathionyl-(14S)-hydroxy-(4Z,7Z,9E,11E,16Z,19Z)-docosahexaenoate [(13R)-S-glutathionyl-(14S )-hydroxy-(4Z,7Z,9E,11E,16 Z,19Z )-docosahexaenoate(2−)]: CHEBI:137407; formula C32H45N3O9S, charge -2; SMILES CC/C=C\C/C=C\C[C@H](O)[C@@H](/C=C/C=C/C=C\C/C=C\CCC(=O)[O-])SC[C@H](NC(=O)CC[C@H]([NH3+])C(=O)[O-])C(=O)NCC(=O)[O-]
Reaction SMILES (left to right): CC/C=C\C/C=C\C[C@@H]1O[C@H]1/C=C/C=C/C=C\C/C=C\CCC(=O)[O-].[NH3+][C@@H](CCC(=O)N[C@@H](CS)C(=O)NCC(=O)[O-])C(=O)[O-]>>CC/C=C\C/C=C\C[C@H](O)[C@@H](/C=C/C=C/C=C\C/C=C\CCC(=O)[O-])SC[C@H](NC(=O)CC[C@H]([NH3+])C(=O)[O-])C(=O)NCC(=O)[O-]
Status: approved, chemically balanced.
Cross-references: Reactome R-HSA-9026777.3; Reactome R-HSA-9026780.3

Enzymes curated in Swiss-Prot (8 proteins, 5 organisms):
- Homo sapiens (Human): GSTM4, Glutathione S-transferase Mu 4 (Q03013; experimental; PMID:27791009); LTC4S, Leukotriene C4 synthase (Q16873; physiological direction left-to-right; experimental; PMID:27791009)
- Bos taurus (Bovine): LTC4S, Leukotriene C4 synthase (Q2NKS0; physiological direction left-to-right; by similarity)
- Cavia porcellus (Guinea pig): LTC4S, Leukotriene C4 synthase (A6XA80; physiological direction left-to-right; by similarity)
- Mus musculus (Mouse): Ltc4s, Leukotriene C4 synthase (Q60860; physiological direction left-to-right; by similarity); Gstm4, Glutathione S-transferase Mu 4 (Q8R5I6; by similarity)
- Rattus norvegicus (Rat): Gstm4, Glutathione S-transferase Mu 4 (Q5BK56; by similarity); Ltc4s, Leukotriene C4 synthase (Q925U2; physiological direction left-to-right; by similarity)

Literature: PMID:27791009
